SEED subsystem: D-galactarate, D-glucarate and D-glycerate catabolism

Variant codes:

1 No Glucarate/Galactorate utilization. Glycerate is utilized by GK+glyT.
2 B.subtilis-like Glucarate/Galactorate utilization via GT(optional)+GD+kdgD
3. E.coli-like Glucarate/Galactorate utilization via GT(optional)+GD+garL+garR+GK.
4. Combination of 1 and 2 variants.
5. Combination of 2 and 3 variants.
6. Combination of 1 and 3 variants.

-1 No Glucarate/Galactorate or Glycerate utilization

Catabolism of D-Glycerate (three-carbon acid), D-galactarate and D-glucarate (sugar hexos es diacids)

Glucarate and galactarate are utilized by homologous permeases (GarP and GudP) and dehydratases (GarD and GudD), both producing 5-dehydro-4-deoxyglucarate (or 2-dehydro-3-deoxyglucarate in other nomenclature). There are two different routes to catabolize 5-dehydro-4-deoxyglucarate:
1. As in E.coli: The GarL aldolase splits it to pyruvate and tartronate semialdehyde, and the latter is reduced by the GarR reductase, phosphorylated by GarK kinase to produce 2-phosphoglycerate, an intermediate of Glycolysis.
2. as in B.subtilis: The 5-dehydro-4-deoxyglucarate dehydratase (decarboxylating), or KdgD, produces 2,5-dioxopentanoate which is then metabolized to 2-oxoglutarate by a common dehydrogenase.

Many species lack D-galactarate and D-glucarate utilization genes but have only D-glycerate kinase in a cluster with predicted D-glycerate transporter (a homolog of the gluconate permease GntP), and with the sugar diacid regulator sdaR.

Sugar diacid regulator SdaR was characterized only in E.coli, where it co-regulates genes D-galactarate and D-glucarate catabolism and where D-glycerate transporter is missed. However it seems that SdaR senses D-glycerate, a common intermediate of D-galactarate and D-glucarate catabolism. In many other Gram-negative and Gram-positive species SdaR was found in a cluster with D-glycerate kinase and transporter, thus confirming that it sence D-glycerate.

In some taxonomic groups D-galactarate and D-glucarate utilization clusters contains a conserved transcriptional regulators from either GntR or IclR family, and we suggest them as a specific regulators of these pathways.

GarR reductase converting tartronate semialdehyde to D-glycerate is more common and may be involved in other metabolic pathways like Allantoin and purines catabolism, tartrate catabolism and others.